Possible Homo sapiens genes, matched automatically to the figure's text: EGF, IFNA2, GAPDH

Caption: Effects of steamed bread and baked bread on the cytokine network (a) and central metabolic pathway metabolic network (b). In the cytokine network, the thickness of the lines represents the strength of intercellular communication (the concentration change rate of cytokine i); the red line represents enhanced communication, and the blue line represents inhibited communication; the arrow represents the direction from secretory cell to the target cell. In the metabolic network, the thickness of the line represents the quantitative metabolic pathway flux; the arrow represents the direction of metabolic flux. The correlation analysis between the changed (versus control) cytokines and the metabolic enzymes were assessed by Pearson’s correlation test. The correlation is given by r value. The red line represents a significant (p < 0.05) positive correlation and the blue line represents a significant (p < 0.05) negative correlation.
Paper: Baked Bread Enhances the Immune Response and the Catabolism in the Human Body in Comparison with Steamed Bread. Huisong Wang, et al. Nutrients. 2020 Jan;12(1):1. PMC7019488, F4
Pathway figure: Steamed bread and baked bread on the cytokine network (a) and central metabolic pathway metabolic network (b)
